RHEA:54436: a (2R,3S,4S)-leucoanthocyanidin + 2-oxoglutarate + O2 = a (4S)-2,3-dehydroflavan-3,4-diol + succinate + CO2 + H2O + H(+)

Left side:
- a (2R,3S,4S)-leucoanthocyanidin [(2R,3S,4S)-leucoanthocyanidin]: CHEBI:138176; formula C15H5O3R9, charge 0; SMILES *c1c(*)c(*)c([C@H]2Oc3c(*)c(*)c(*)c(*)c3[C@H](O)[C@@H]2O)c(*)c1*
- 2-oxoglutarate [2-oxoglutarate(2−)]: CHEBI:16810; formula C5H4O5, charge -2; SMILES O=C([O-])CCC(=O)C(=O)[O-]
- O2 [dioxygen]: CHEBI:15379; formula O2, charge 0; SMILES O=O
Right side:
- a (4S)-2,3-dehydroflavan-3,4-diol [(4S)-2,3-dehydroflavan-3,4-diol(1−)]: CHEBI:138178; formula C15H2O3R9, charge -1; SMILES *c1c(*)c(*)c(C2=C([O-])[C@@H](O)c3c(*)c(*)c(*)c(*)c3O2)c(*)c1*
- succinate [succinate(2−)]: CHEBI:30031; formula C4H4O4, charge -2; SMILES O=C([O-])CCC(=O)[O-]
- CO2 [carbon dioxide]: CHEBI:16526; formula CO2, charge 0; SMILES O=C=O
- H2O [water]: CHEBI:15377; formula H2O, charge 0; SMILES O
- H(+) [hydron]: CHEBI:15378; formula H, charge 1; SMILES [H+]
Reaction SMILES (left to right): *C1=C(*)C(*)=C([C@H]2OC3=C(*)C(*)=C(*)C(*)=C3[C@H](O)[C@@H]2O)C(*)=C1*.O=C([O-])CCC(=O)C(=O)[O-].O=O>>*C1=C(*)C(*)=C(/C2=C(\[O-])[C@@H](O)C3=C(*)C(*)=C(*)C(*)=C3O2)C(*)=C1*.O=C([O-])CCC(=O)[O-].O=C=O.[H]O[H].[H+]
Status: approved, chemically balanced.
Cross-references: MetaCyc RXN-18348
Comment: RHEA:54436 part of RHEA:54432
General form of 1 reaction(s):
- (2R,3S,4S)-leucocyanidin + 2-oxoglutarate + O2 = (4S)-2,3-dehydroleucocyanidin + succinate + CO2 + H2O + H(+) (RHEA:10764)

Literature: PMID:11796114
